Ligand: CHGB
Organism: Homo sapiens
Protein name: Secretogranin-1

Receptors in cell-cell communication lists:
- FGFR3 (Fibroblast growth factor receptor 3): listed by NicheNet v1, Qiao 2014; predicted
- RXRG (Retinoic acid receptor RXR-gamma): listed by Qiao 2014